Pathway: GMP biosynthesis
Organism: Flavobacterium johnsoniae (strain ATCC 17061 / DSM 2064 / JCM 8514 / BCRC 14874 / CCUG 350202 / NBRC 14942 / NCIMB 11054 / UW101) (Cytophaga johnsonae)

Class: Purine metabolism

Sub-pathway: GMP from XMP (L-Gln route)
Step 1 of 1: GMP synthase [glutamine-hydrolyzing], gene guaA (Fjoh_2377), UniProt A5FHB4, EC 6.3.5.2
  XMP + L-glutamine + ATP + H2O = GMP + L-glutamate + AMP + diphosphate + 2 H(+) [RHEA:11680]
  Evidence for the pathway: by sequence model
